Comt mouse PMID:30238463
Organism: Mus musculus
Type: Gene Ontology causal activity model

Activities:
1. activity of Comt [PMID 30238463]
   is causally upstream of or within protein phosphorylation [PMID 30238463]
2. activity of Comt [PMID 30238463]
   is causally upstream of or within dopamine secretion [PMID 30238463]

Gene products: Comt